Text mining of the figure suggests these Homo sapiens genes: AGRN, CD46, CDH1, CSPG4, EGF, ENHO, FN1, KIT, L1CAM, LIFR, MPZ, OCLN, JUN, AN, JAG1, PTN, PTPRM, YBX3, TPD52, SP1, HES1, TH, SPP1, AXL, PEMT

Caption: A) Inferred active pathways in the SCLC RPM dataset. Dot size is representative of the relative interaction strength for a given time point. Blue circles are pathways known to be involved in EMT signaling. B) Inferred CellChat signaling of pathways known to be involved in EMT at TP7. Dot size is proportional to cell number. The legend on the right contains the cell type each dot represents. Line color represents the source of signal/ligand. Line width represents interaction strength. C) RPM TP7 SCLC-P/Y cell type inferred signaling network connecting both intercellular and intracellular signaling. The red box contains an illustrative summary of the network. The black box is a legend for the network. Node color represents the role in the signaling pathway. The shape of the ligand nodes represents the subtype source of the ligand. The edges connecting a ligand to a receptor vary in width corresponding to interaction strength. Average log2 fold-change of target gene expression is colored as indicated by the scale bar. Epithelial target genes are indicated by a yellow border around the node and mesenchymal genes have a black border. D) Proportion of lineage supporting genes included in (In Network) and excluded from (Out of Network) the network. Fisher’s exact test was used to calculate significance. P-values are labeled in red. Odds ratios from left to right: 126.99, inf, 54.08. E) Inferred CellChat signaling of EMT pathways from other datasets. Left: Human SCLC CDX. Subtypes are characterized through archetype analysis. Middle: HCT116 colon cancer. Subtype labels are Epi (Epithelial), Mes (Mesenchymal), and pEMT (Partial EMT) and they are from the original publication. Left: HER2 breast cancer mouse. Subtype labels are HS (Hormone-sensitive), HR-negative (Hormone-receptor negative), T (Transitional state), and EMT. The more mesenchymal states in these datasets are, Y, Mes, and EMT, respectively
Paper: Intercellular signaling reinforces single-cell level phenotypic transitions and facilitates robust re-equilibrium of heterogeneous cancer cell populations. Daniel Lopez, et al. bioRxiv. 2025 Mar 26;NA(NA). PMC11722408, F2
Pathway figure: Mesenchymal Phenotypes Utilize Autocrine and Paracrine Signaling to Reinforce SCLC Subtypes
